MNXR119681: reaction in the MetaNetX namespace

Reaction: a reduced two electron carrier (MNXM36) = 2 e(-) (MNXM861) + Acceptor (MNXM8975)
Not balanced or not checked.
Compounds:
- a reduced two electron carrier (MNXM36; metacycM:Donor-H2), H4*, charge 0, SMILES [H][*]([H])([H])[H]
- e(-) (MNXM861; chebi:10545)
- Acceptor (MNXM8975; keggC:C00028)

The same reaction in each source database:
- MetaCyc RXN-15863: an oxidized electron carrier + 2 H+ + 2 E- => a reduced two electron carrier
- ModelSEED rxn45331: 2 H+ + 2 e- + Acceptor = Donor-H2
